MNXR120246: 3-oxoacyl-[acyl-carrier-protein] reductase

Reaction: a (3R,9Z)-3-hydroxy-octadec-9-enoyl-[acp] + NADP(+) = a (9Z)-3-oxo-octadec-9-enoyl-[acp] + H(+) + NADPH
Mass and charge balanced.
Compounds:
- a (3R,9Z)-3-hydroxy-octadec-9-enoyl-[acp] (MNXM147904; metacycM:3R-9Z-3-hydroxy-octadec-9-enoyl-ACPs), C32H57N3O10PS*2, charge -1, SMILES [*]N[C@@H](COP(=O)([O-])OCC(C)(C)[C@@H](O)C(=O)NCCC(=O)NCCSC(=O)C[C@H](O)CCCCC/C=C\CCCCCCCC)C([*])=O
- NADP(+) (MNXM5; chebi:58349), C21H25N7O17P3, charge -3, SMILES NC(=O)C1=CC=C[N+]([C@@H]2O[C@H](COP(=O)([O-])OP(=O)([O-])OC[C@H]3O[C@@H](N4C=NC5=C4N=CN=C5N)[C@H](OP(=O)([O-])[O-])[C@@H]3O)[C@@H](O)[C@H]2O)=C1
- a (9Z)-3-oxo-octadec-9-enoyl-[acp] (MNXM147910; metacycM:9Z-3-oxo-octadec-9-enoyl-ACPs), C32H55N3O10PS*2, charge -1, SMILES [*]N[C@@H](COP(=O)([O-])OCC(C)(C)[C@@H](O)C(=O)NCCC(=O)NCCSC(=O)CC(=O)CCCCC/C=C\CCCCCCCC)C([*])=O
- H(+) (MNXM1; mnx:PROTON), H, charge 1, SMILES [H+]
- NADPH (MNXM738702; chebi:57783), C21H26N7O17P3, charge -4, SMILES NC(=O)C1=CN([C@@H]2O[C@H](COP(=O)([O-])OP(=O)([O-])OC[C@H]3O[C@@H](N4C=NC5=C4N=CN=C5N)[C@H](OP(=O)([O-])[O-])[C@@H]3O)[C@@H](O)[C@H]2O)C=CC1
EC numbers: 1.1.1.100 (3-oxoacyl-[acyl-carrier-protein] reductase)

The same reaction in each source database:
- MetaCyc RXN-16626: a (3R,9Z)-3-hydroxy-octadec-9-enoyl-[acp] + NADP+ <= a (9Z)-3-oxo-octadec-9-enoyl-[acp] + NADPH + H+
- ModelSEED rxn44324: NADP + 3R-9Z-3-hydroxy-octadec-9-enoyl-ACPs = NADPH + 9Z-3-oxo-octadec-9-enoyl-ACPs
